oleoylethanolamide
Homo sapiens, Comparative Toxicogenomics Database, MeSH C488250

Interactions in context:
- oleoylethanolamide affects the reaction [O,O-diethyl O-3,5,6-trichloro-2-pyridyl phosphate affects the expression of ABCG2 mRNA] (PMID 34756920)
- oleoylethanolamide affects the reaction [O,O-diethyl O-3,5,6-trichloro-2-pyridyl phosphate affects the expression of ACOX1 mRNA] (PMID 34756920)
- oleoylethanolamide affects the reaction [O,O-diethyl O-3,5,6-trichloro-2-pyridyl phosphate affects the expression of AGPAT2 mRNA] (PMID 34756920)
- Endocannabinoids inhibits the reaction [oleoylethanolamide binds to and results in increased activity of GPR119 protein] (PMID 30102254)
- oleoylethanolamide binds to and results in increased activity of GPR119 protein (PMID 30102254)
- oleoylethanolamide affects the reaction [O,O-diethyl O-3,5,6-trichloro-2-pyridyl phosphate affects the expression of NR1H3 mRNA] (PMID 34756920)
